Enzyme: GRK7
Species: Ovis aries
Database: iPTMnet
Note: the organism is that of the substrates

Substrates (phosphorylation sites) (1):
- RHO (rhodopsin): S334 (UniProt); S338 (UniProt); S343 (UniProt); T335 (UniProt); T336 (UniProt); PMID 6466303
